EEF2K: innate immunity interactions
Curated in InnateDB. Organism: Homo sapiens.

EEF2 interacts with EEF2K (phosphorylation reaction). in-gel kinase assay, epidermal cell, oral cancer cell line, PMID 15024086
EEF2K interacts with ELAVL1 (physical association; EEF2K rna). anti bait coimmunoprecipitation, epithelial cell, cervical cancer cell line, PMID 19322201